High-throughput screen identifies disulfiram as a potential therapeutic for triple-negative breast cancer cells
High-throughput screen identifies disulfiram as a potential therapeutic for triple-negative breast cancer cells. Tyler JW Robinson, et al. Cell Cycle. 2013 Sep 15;12(18):3013-3024. PMC3875676

Figure 4. Pathway analysis of MDA-MB-231 cells 72 h post treatment with 100 nM or 250 nM disulfiram (DSF), compared with untreated control. Expression data were analyzed by Database for Annotation, Visualization and Integrated Discovery (DAVID) and visualized by “functional enrichment maps”. Pathways of interest are marked with red boxes.

Candidate Homo sapiens genes, from OCR of the figure and alias matching: STK33, MYC, KRAS, ERBB2, EGFR
